ibsD
Escherichia coli K-12 MG1655, RegulonDB 14.5

Location: 3194766-3194825, forward strand
Promoter sequences: the transcription start is the capital letter

Genes in order:
1. ibsD (b4664): putative toxic peptide IbsD

Transcription units:
- ibsD, from promoter ibsDp (sigma70), start -65 from ibsD, sequence aggcaaaactgcatcagagaaagcattgcgtggggtctggcgctcatcaacaatcggggaGtcagcagggggctgaaacgg. Unrated evidence.
